prdm16 (ZFIN:ZDB-GENE-080613-2)
GO-CAM causal activity model. Organism: Danio rerio.

Annotated activities:
- prdm16 acts causally upstream of or within hematopoietic stem cell differentiation [mutant phenotype: PMID 27797851]
- prdm16 acts causally upstream of or within embryonic cranial skeleton morphogenesis [mutant phenotype: PMID 23109401]
- prdm16 acts causally upstream of or within hematopoietic progenitor cell differentiation [mutant phenotype: PMID 24240475]
- prdm16 acts causally upstream of or within heart contraction [mutant phenotype: PMID 23768516]
- prdm16 acts causally upstream of or within embryonic neurocranium morphogenesis [genetic interaction: PMID 23109401]
- prdm16 acts causally upstream of or within embryonic viscerocranium morphogenesis [genetic interaction: PMID 23109401]
- prdm16 acts causally upstream of or within cardiac conduction [genetic interaction: PMID 23768516]
- prdm16 acts causally upstream of or within cardiac muscle cell proliferation [mutant phenotype: PMID 23768516]